Regulon: NikR regulon
Species: Escherichia coli K-12 MG1655
Database: RegulonDB 14.5
Description: NikR, "Nickel-responsive repressor," is a tetramer and consists of two domains. The crystal structures of the C-terminal domain, apo-NikR, nickel-activated NikR, and NikR in complex with its operator DNA have been solved . The C-terminal 83 amino acids form the tetrameric core, which carries the high-affinity nickel-binding site and resembles the ACT fold of the ACT (aspartokinase, chorismate mutase, TyrA) family. Two N-terminal domains intertwine to form a dimeric DNA-binding ribbon-helix-helix (RHH) domain . The two RHH DNA-binding domains flank the tetrameric core of the protein . The NikR tetramer contains four high-affinity nickel-binding sites located at the subunit interfaces of the C-terminal domain and additional low-affinity metal-binding sites . The coordination of the nickel ion binding to the high-affinity site depends on binding to DNA. The nickel ion is bound in a four-coordinate planar conformation to NikR in solution and in a six-coordinate conformation to NikR bound to DNA .
Encoded by: nikR
Also called: YhhG; NikR
Active forms: NikR
Inactive forms: NikR-Ni
Effectors that activate it: Ni2+
Effectors that inactivate it: Ni2+
Regulator type: transcription factor
Targets: 6 genes (0 activated, 6 repressed, 0 both)
Sequences: binding site in capitals, flanks in lower case

Regulated transcription units and genes:
- nikABCDER (promoter nikAp1): nikA, Ni(2+) ABC transporter periplasmic binding protein; nikB, Ni(2+) ABC transporter membrane subunit NikB; nikC, Ni(2+) ABC transporter membrane subunit NikC; nikD, Ni(2+) ABC transporter ATP binding subunit NikD; nikE, Ni(2+) ABC transporter ATP binding subunit NikE; nikR, DNA-binding transcriptional repressor NikR
    repressor, site caggtaatcaGTATGACGAATACTTAAAATCGTCATACttatttccgc at -12.5 from the transcription start; strong evidence (binding of purified proteins). PMID 10595554, 10787413, 22971172
